# SHC1
Organism: Homo sapiens
Identifier: P29353
Protein name: SHC-transforming protein 1

Regulation collected from pathway and interaction resources:
GRB2 (Growth factor receptor-bound protein 2) activates SHC1 [Adhesome, BioGRID, CA1, Cui2007, DOMINO, ELM, HINT, HPRD, InnateDB, IntAct, LMPID, Lit-BM-17, NetPath, SPIKE, Wang; PMID 10049786, 10080542, 10477741, 10570290, 10592173, 10749687, 10961885, 11302736, 11505033, 11707404, 11782427, 11827484, 11964172, 11997181, 12213123, 12441060, 12485888, 12577067, 1465135, 15341520, 15688026, 15812354, 16436051, 16520382, 17314098, 17673906, 18174162, 18273058, 19380743, 20697350, 23178716, 7514169, 7523859, 7524086, 7529871, 7535773, 7717978, 8051109, 8112292, 8114695, 8195171, 8294403, 8491186, 8524223, 8621719, 8647288, 8662733, 8663178, 8808684, 8939605, 8940013, 8950973, 8995379, 9045692, 9083103, 9126968, 9129019, 9175774, 9199344, 9252386, 9254595, 9434624, 9541596, 9544989, 9566877, 9886492, 9927207, 7744881, 26645482, 10356320, 11746524, 11792427, 21706016, 21725358, 22057045, 26551075, 33961781, 35271311, 7537740, 9488479, 11707405, 7798267, 9733714, 25416956, 9710204, 11370743, 24189400, 7650032, 8662998, 8810340, 10748054, 10891441, 12955078, 16371368, 19531499, 7505797, 7760801, 7963520, 8235613, 8551221, 8621475, 8621483, 9171350, 9448048, 9461587, 16713569]
EGFR (Epidermal growth factor receptor) activates SHC1 [BEL-Large-Corpus, BioGRID, CA1, Cui2007, DIP, DOMINO, HINT, HPRD, IntAct, LMPID, Li2012, Lit-BM-17, NetPath, PhosphoPoint, PhosphoSite, REACH, SIGNOR, SPIKE, SignaLink3, Sparser, Wang, iPTMnet, phosphoELM; PMID 10766863, 11196191, 7542991, 9544989, 7681824, 8808684, 26551075, 9742218, 16273093, 16729043, 15657067, 20935677, 21278788, 22973453, 23178716, 23799367, 24189400, 24430869, 24658140, 25187647, 25402006, 28065597, 31585087, 35384245, 7518560, 7542744, 8034616, 8610109, 8662998, 8810340, 9388490, 12577067, 8887653, 31980649, 7537849, 10049786, 10595738, 10635327, 11370743, 11408594, 18271526, 19531499, 23956138, 24797263, 7506413, 9130710, 9756944, 17956904, 15951569, 11350724, 1623525, 16713569, 23331499, 9710588]
INSR (Insulin receptor) activates SHC1 [Adhesome, BEL-Large-Corpus, Cui2007, DIP, ELM, HINT, HPRD, HPRD-phos, LMPID, Li2012, Lit-BM-17, PhosphoPoint, PhosphoSite, SIGNOR, SPIKE, Wang, iPTMnet, phosphoELM; PMID 10592173, 10803466, 11075717, 15629149, 7559507, 7685165, 9593725, 7537849, 8626723, 7499194, 10482988, 10764799, 10816433, 10896916, 10921922, 12237775, 16497976, 17016520, 17389395, 18452278, 18578522, 18669648, 19651622, 19664994, 19901323, 20068231, 20230923, 9121430, 9446569, 9710204, 9741627, 8702728, 9083103, 12522270, 15592455, 8610109, 9685404, 9927207, 15212693, 17145710]
ZAP70 (Tyrosine-protein kinase ZAP-70) activates SHC1 [HINT, HPRD, HPRD-phos, Li2012, NetPath, PhosphoNetworks, PhosphoPoint, PhosphoSite, SIGNOR, SPIKE, Wang, iPTMnet, phosphoELM; PMID 15688026, 9685404, 10482988, 10764799, 10816433, 10896916, 10921922, 11075717, 12237775, 16497976, 17016520, 17389395, 18452278, 18578522, 18669648, 19651622, 19664994, 19901323, 20068231, 20230923, 9096689, 9121430, 9388490, 9446569, 9710204, 9741627, 7961936, 8761298, 10891441, 11687594, 12522270, 15592455, 8610109, 8702728, 9927207, 16189514]
FLT3 (Receptor-type tyrosine-protein kinase FLT3) activates SHC1 [HPRD, HPRD-phos, PhosphoPoint, PhosphoSite, SIGNOR, iPTMnet, phosphoELM; PMID 10482988, 10764799, 10816433, 10896916, 10921922, 11075717, 12237775, 16497976, 17016520, 17389395, 18452278, 18578522, 18669648, 19651622, 19664994, 19901323, 20068231, 20230923, 9096689, 9121430, 9388490, 9446569, 9710204, 9741627, 10891441, 11687594, 12522270, 15592455, 8610109, 8702728, 9685404, 9927207, 15769897]
FYN (Tyrosine-protein kinase Fyn) activates SHC1 [Adhesome, Cui2007, DOMINO, HPRD, HPRD-phos, PhosphoNetworks, PhosphoPoint, PhosphoSite, SIGNOR, SPIKE, SignaLink3, Wang, iPTMnet, phosphoELM; PMID 10592173, 7516469, 9741627, 10482988, 10764799, 10816433, 10896916, 10921922, 11075717, 12237775, 16497976, 17016520, 17389395, 18452278, 18578522, 18669648, 19651622, 19664994, 19901323, 20068231, 20230923, 9121430, 9446569, 9710204, 12522270, 15592455, 8610109, 8702728, 9685404, 9927207, 16713569, 23331499]
SRC (Proto-oncogene tyrosine-protein kinase Src) activates SHC1 [Adhesome, BEL-Large-Corpus, CA1, Cui2007, HINT, HPRD, HPRD-phos, InnateDB, Li2012, NetPath, NetworKIN, PhosphoPoint, PhosphoSite, REACH, SIGNOR, SPIKE, Sparser, TCRcuration, Wang, iPTMnet, phosphoELM; PMID 10329689, 1409579, 18840094, 26551075, 8939605, 9388490, 10482988, 15688026, 16497976, 17016520, 17389395, 19901323, 20068231, 9096689, 9685404, 9710204, 10891441, 11075717, 11687594, 14963047, 15592455, 17570479, 9121430, 9927207, 10971656, 15212693, 16189514, 7516469, 23109003]
LCK (Tyrosine-protein kinase Lck) activates SHC1 [HPRD, HPRD-phos, PhosphoNetworks, PhosphoPoint, PhosphoSite, SIGNOR, Wang, iPTMnet, phosphoELM; PMID 10482988, 10764799, 10816433, 10896916, 10921922, 11075717, 12237775, 16497976, 17016520, 17389395, 18452278, 18578522, 18669648, 19651622, 19664994, 19901323, 20068231, 20230923, 9121430, 9446569, 9710204, 9741627, 12522270, 15592455, 8610109, 8702728, 9685404, 9927207]
FLT4 (Vascular endothelial growth factor receptor 3) activates SHC1 [HINT, HPRD, Li2012, PhosphoPoint, PhosphoSite, SIGNOR, SignaLink3, Wang, iPTMnet, phosphoELM; PMID 7970715, 8662748, 7675451, 9927207, 10482988, 10764799, 10816433, 10891441, 10896916, 10921922, 11075717, 11687594, 12237775, 12522270, 15592455, 8610109, 8702728, 9096689, 9121430, 9388490, 9446569, 9685404, 9710204, 9741627, 23331499]
PDGFRB (Platelet-derived growth factor receptor beta) activates SHC1 [ACSN, HPRD, Li2012, PhosphoPoint, PhosphoSite, SIGNOR, SPIKE, SignaLink3, Wang; PMID 12767520, 17496910, 17673906, 8195171, 10482988, 10764799, 10816433, 10896916, 10921922, 11075717, 12237775, 12522270, 15592455, 8610109, 8702728, 9121430, 9446569, 9685404, 9710204, 9741627, 9927207, 16713569, 21071413, 23331499]
SOS1 (Son of sevenless homolog 1) activates SHC1 [Adhesome, CancerCellMap, Cui2007, HPRD, NetPath, SPIKE, Wang; PMID 10025673, 10570290, 10675333, 10783152, 10891441, 17673906, 19380743, 8114695, 8294403, 8950973, 9199344, 9344843, 9544989, 7520523, 8631299, 12577067, 12955078, 19531499, 7760801, 8021500, 8235613, 8621483, 9278309]
PDGFRA (Platelet-derived growth factor receptor alpha) activates SHC1 [ACSN, Cui2007, PhosphoPoint, PhosphoSite, Wang; PMID 12767520, 17496910, 17673906, 10482988, 10764799, 10816433, 10896916, 10921922, 11075717, 12237775, 12522270, 15592455, 8610109, 8702728, 9121430, 9446569, 9685404, 9710204, 9741627, 9927207]
SYK (Tyrosine-protein kinase SYK) activates SHC1 [Adhesome, Cui2007, HPRD, HPRD-phos, Li2012, PhosphoNetworks, PhosphoPoint, PhosphoSite, SIGNOR, SPIKE, Wang, iPTMnet, phosphoELM; PMID 10592173, 7896829, 9199344, 10482988, 15688026, 16497976, 17016520, 17389395, 19901323, 20068231, 9096689, 9388490, 9685404, 9710204, 10891441, 11075717, 11687594, 15592455, 9121430, 9927207]
TFG (Protein TFG) acts on SHC1 [PhosphoSite; PMID 10482988, 10764799, 10816433, 10896916, 10921922, 11075717, 12237775, 12522270, 15592455, 8610109, 8702728, 9121430, 9446569, 9685404, 9710204, 9741627, 9927207]
NTRK1 (High affinity nerve growth factor receptor) activates SHC1 [CA1, Cui2007, ELM, HINT, HPRD, LMPID, Li2012, Lit-BM-17, PhosphoPoint, PhosphoSite, SIGNOR, SPIKE, SignaLink3, Wang, iPTMnet, phosphoELM; PMID 15056278, 8226808, 8552402, 9715270, 8524391, 10092678, 10708759, 12446789, 9856458, 10629055, 7541035, 8155326, 7537849, 25921289, 8183561, 23331499]
TGFBR1 (TGF-beta receptor type-1) activates SHC1 [ACSN, NetPath, SIGNOR, SPIKE, SignaLink3, Wang; PMID 11133108, 12767520, 12809600, 14557817, 15548370, 16474430, 17673906, 17934056, 19010789, 19920116, 20519943, 21900405, 22710166, 22943793, 23331499]
TGFB1 (Transforming growth factor beta-1 proprotein) activates SHC1 [ACSN, Wang; PMID 11133108, 12767520, 12809600, 14557817, 15548370, 16474430, 17673906, 17934056, 19010789, 19920116, 20519943, 21900405, 22710166, 22943793]
TGFBR2 (TGF-beta receptor type-2) activates SHC1 [ACSN, NetPath, SPIKE, Wang; PMID 11133108, 12767520, 12809600, 14557817, 15548370, 16474430, 17673906, 17934056, 19010789, 19920116, 20519943, 21900405, 22710166, 22943793]
ERBB2 (Receptor tyrosine-protein kinase erbB-2) activates SHC1 [CA1, Cui2007, DOMINO, HINT, HPRD, IntAct, Li2012, Lit-BM-17, NetPath, PhosphoPoint, SIGNOR, SPIKE, SignaLink3, Wang; PMID 8026468, 16273093, 16729043, 16843263, 22973453, 28065597, 9710588, 10085134, 24658140, 9756944, 9590694, 16713569, 23331499]
PTPN12 (Tyrosine-protein phosphatase non-receptor type 12) inhibits SHC1 [Adhesome, HINT, HPRD, IntAct, Lit-BM-17, SIGNOR, Wang; PMID 11342545, 11432829, 12052829, 20075861, 20697350, 24412244, 7929214, 8626541, 27880917, 33961781, 19380743, 24189400, 8939605]
IGF1R (Insulin-like growth factor 1 receptor) activates SHC1 [ACSN, CA1, Cui2007, DIP, HINT, InnateDB, LMPID, Li2012, Lit-BM-17, NetworKIN, PhosphoPoint, SIGNOR, SPIKE, Wang; PMID 12767520, 17673906, 8776723, 7559507, 14764897, 15629149, 17570479, 7537849, 7541045, 16113100, 24051437, 17145710]
MET (Hepatocyte growth factor receptor) activates SHC1 [HPRD, Li2012, Lit-BM-17, PhosphoPoint, PhosphoSite, SPIKE, Wang, iPTMnet, phosphoELM; PMID 7731718, 24728074, 9660480, 11687594, 11884620, 14990987, 15688026, 8084588, 8939605, 8947042, 9083103, 14685170]
ERBB3 (Receptor tyrosine-protein kinase erbB-3) activates SHC1 [DOMINO, ELM, HINT, HPRD, IntAct, LMPID, Li2012, Lit-BM-17, NetPath, PhosphoPoint, SPIKE, Wang; PMID 16273093, 16729043, 8026468, 22973453, 9694850, 7537849, 24189400, 24658140, 9756944, 9590694, 16189514]
PRKCB (Protein kinase C beta type) acts on SHC1 [PhosphoSite, REACH, Sparser, iPTMnet; PMID 27624939, 20157513, 22286106, 23209752, 24475205, 27574400, 28739512, 29849865, 30459314]
ABL1 (Tyrosine-protein kinase ABL1) activates SHC1 [Adhesome, CA1, Cui2007, SPIKE, Wang; PMID 10194451, 10592173, 19380743, 8112292, 8617726, 1623525, 20841568]
CD247 (T-cell surface glycoprotein CD3 zeta chain) acts on SHC1 [HINT, HPRD, NetPath, SPIKE, TCRcuration, Wang; PMID 7544002, 8656061, 9685404, 16189514, 8761298, 19229850, 23109003]
CSK (Tyrosine-protein kinase CSK) activates SHC1 [ACSN, Adhesome, BioGRID, HPRD, PhosphoPoint, Wang; PMID 12767520, 17673906, 18829532, 9819392, 10037694, 12048194, 19380743]
GAB1 (GRB2-associated-binding protein 1) acts on SHC1 [Adhesome, HINT, HPRD, Li2012, Lit-BM-17, NetPath, SPIKE, Wang; PMID 10194437, 10871282, 11707404, 12808090, 9804835, 14982882, 24728074]
INPPL1 (Phosphatidylinositol 3,4,5-trisphosphate 5-phosphatase 2) acts on SHC1 [Adhesome, BioGRID, Cui2007, HPRD, Li2012, NetPath, SPIKE, Wang; PMID 10194451, 11349134, 14502564, 17219406, 19380743, 20697350, 9660833]
RET (Proto-oncogene tyrosine-protein kinase receptor Ret) activates SHC1 [HINT, HPRD, Li2012, PhosphoPoint, SIGNOR, SPIKE, SignaLink3, Wang; PMID 15677445, 9047384, 8183561, 16189514, 9047383, 9393871, 23331499]
APP (Amyloid-beta precursor protein) acts on SHC1 [AlzPathway, HINT, HPRD, REACH, SPIKE, Sparser; PMID 12927332, 11877420, 12485888, 9045663, 15837797, 16189514]
IL2RB (Interleukin-2 receptor subunit beta) activates SHC1 [ELM, HPRD, LMPID, NetPath, SIGNOR, SPIKE, Wang; PMID 8643566, 10602027, 8294403, 8700888, 24737791, 16189514]
PTK2 (Focal adhesion kinase 1) activates SHC1 [Adhesome, CA1, Cui2007, HPRD, InnateDB, Li2012, PhosphoPoint, SIGNOR, SPIKE, Wang, iPTMnet; PMID 10592173, 10725339, 10749687, 11980671, 9566877, 16713569]
CBLB (E3 ubiquitin-protein ligase CBL-B) inhibits SHC1 [CA1, Cui2007, HPRD, NetPath, SPIKE, Wang; PMID 11375397, 9614102, 12577067, 19531499, 16189514]
FGFR1 (Fibroblast growth factor receptor 1) acts on SHC1 [ACSN, HPRD, PhosphoPoint, SPIKE, Wang; PMID 12767520, 17496910, 17673906, 7514169, 16713569]
ITGB3 (Integrin beta-3) acts on SHC1 [Adhesome, BioGRID, ELM, HINT, HPRD, LMPID, Li2012, Wang; PMID 10964917, 10896934, 12606711, 18156175, 20739287]
KDR (Vascular endothelial growth factor receptor 2) activates SHC1 [Cui2007, DOMINO, HINT, HPRD, Li2012, PhosphoPoint, SIGNOR, SPIKE, SignaLink3, Wang; PMID 11950700, 10749680, 12214271, 9405464, 23331499]
ALK (ALK tyrosine kinase receptor) activates SHC1 [HPRD, PhosphoPoint, SIGNOR, SPIKE, SignaLink3; PMID 9174053, 12185581, 16713569, 23331499]
CSF2RB (Cytokine receptor common subunit beta) activates SHC1 [BioGRID, HINT, HPRD, InnateDB, NetPath, SPIKE, Wang; PMID 10704825, 16437163, 8647804, 10477722]
ERBB4 (Receptor tyrosine-protein kinase erbB-4) activates SHC1 [DOMINO, HINT, HPRD, IntAct, Lit-BM-17, PhosphoPoint, SPIKE, Wang; PMID 16273093, 16729043, 22973453, 24658140]
IRS1 (Insulin receptor substrate 1) activates SHC1 [Adhesome, HPRD, SignaLink3, Wang; PMID 7499194, 9202037, 10807918, 23331499]
LRP1 (Prolow-density lipoprotein receptor-related protein 1) acts on SHC1 [Adhesome, BioGRID, ELM, HPRD, Li2012, Wang; PMID 11259429, 11854294, 12069755, 12789267]
LYN (Tyrosine-protein kinase Lyn) activates SHC1 [Adhesome, Cui2007, DOMINO, HPRD, InnateDB, PhosphoPoint, SPIKE, TCRcuration, Wang; PMID 7516469, 7650013, 10329689, 23109003]
NTRK3 (NT-3 growth factor receptor) activates SHC1 [HPRD, PhosphoPoint, SIGNOR, SPIKE, SignaLink3, Wang; PMID 7657612, 10092678, 16189514, 23331499]
PRKCA (Protein kinase C alpha type) activates SHC1 [Adhesome, HPRD, HPRD-phos, PhosphoPoint, PhosphoSite, SIGNOR, Wang, iPTMnet, phosphoELM; PMID 12052829, 17924679, 18669648, 19651622]
DDR1 (Epithelial discoidin domain-containing receptor 1) activates SHC1 [HPRD, PhosphoPoint, SignaLink3; PMID 10783152, 23331499, 9659899]
DDR2 (Discoidin domain-containing receptor 2) activates SHC1 [HPRD, IntAct, Lit-BM-17, PhosphoPoint, SIGNOR, SPIKE, SignaLink3; PMID 11884411, 16186108, 23331499]
FCGR2A (Low affinity immunoglobulin gamma Fc region receptor II-a) acts on SHC1 [HPRD, Li2012, SPIKE; PMID 10382761, 8940017, 16189514]
FGFR3 (Fibroblast growth factor receptor 3) acts on SHC1 [ACSN, Wang; PMID 12767520, 17496910, 17673906]
FGFR4 (Fibroblast growth factor receptor 4) acts on SHC1 [ACSN, Wang; PMID 12767520, 17496910, 17673906]
NTRK2 (BDNF/NT-3 growth factors receptor) activates SHC1 [CA1, Cui2007, HPRD, PhosphoPoint, Wang; PMID 8808684, 12419535, 16034442]
PDGFA (Platelet-derived growth factor subunit A) activates SHC1 [ACSN, Wang; PMID 12767520, 17496910, 17673906]
PDGFC (Platelet-derived growth factor C) activates SHC1 [ACSN, Wang; PMID 12767520, 17496910, 17673906]
PDGFD (Platelet-derived growth factor D) activates SHC1 [ACSN, Wang; PMID 12767520, 17496910, 17673906]
PRKCD (Protein kinase C delta type) activates SHC1 [HINT, HPRD, InnateDB, NetPath, PhosphoPoint, PhosphoSite, RLIMS-P, SIGNOR, Wang, iPTMnet, phosphoELM; PMID 12024011, 16963224, 17956904]
PTK2B (Protein-tyrosine kinase 2-beta) activates SHC1 [Adhesome, Cui2007, HPRD, InnateDB, PhosphoPoint, SPIKE, Wang; PMID 10749687, 7544443, 16713569]
RBP1 (Retinol-binding protein 1) activates SHC1 [CA1, Cui2007, Wang; PMID 10995764, 11313948, 12242309]
AXL (Tyrosine-protein kinase receptor UFO) acts on SHC1 [HPRD, PhosphoPoint, SPIKE; PMID 8610109, 16189514]
EGF (Pro-epidermal growth factor) activates SHC1 [ACSN, NetPath, Wang; PMID 17673906, 19531499]
EPHA2 (Ephrin type-A receptor 2) activates SHC1 [Cui2007, HPRD, PhosphoPoint, SIGNOR, SignaLink3, Wang; PMID 12400011, 23331499]
EPOR (Erythropoietin receptor) activates SHC1 [Cui2007, HPRD, Li2012, SPIKE, Wang; PMID 8400282, 16713569]
FGR (Tyrosine-protein kinase Fgr) activates SHC1 [TCRcuration, Wang; PMID 10329689, 23109003]
FOXO3 (Forkhead box protein O3) acts on SHC1 [InnateDB, REACH; PMID 18385518, 25261981]
GAB2 (GRB2-associated-binding protein 2) activates SHC1 [Cui2007, DOMINO, HPRD, IntAct, NetPath, SPIKE, Wang; PMID 10704825, 8995358]
HCK (Tyrosine-protein kinase HCK) activates SHC1 [TCRcuration, Wang; PMID 10329689, 23109003]
IL2RG (Cytokine receptor common subunit gamma) activates SHC1 [HPRD, SPIKE, Wang; PMID 8643566, 16189514]
IL4R (Interleukin-4 receptor subunit alpha) activates SHC1 [BioGRID, HPRD, NetPath, SPIKE, Wang; PMID 10652211, 11714803]
IL6ST (Interleukin-6 receptor subunit beta) activates SHC1 [Li2012, NetPath, SIGNOR, SPIKE, Wang; PMID 7963520, 9126968]
IRS2 (Insulin receptor substrate 2) activates SHC1 [HPRD, NetPath, Wang; PMID 11505033, 15705774]
ITGB1 (Integrin beta-1) activates (majority of sources) or inhibits SHC1 [Adhesome, Cui2007, InnateDB, Wang; PMID 10964917, 19889638]
JAK1 (Tyrosine-protein kinase JAK1) activates SHC1 [Cui2007, SignaLink3, Wang; PMID 23331499, 9670964]
JAK2 (Tyrosine-protein kinase JAK2) activates SHC1 [HINT, HPRD, NetPath, PhosphoPoint, SPIKE, Wang; PMID 7535773, 9126968]
LTK (Leukocyte tyrosine kinase receptor) activates SHC1 [HPRD, PhosphoPoint, SIGNOR, SignaLink3; PMID 9223670, 23331499]
MAPK1 (Mitogen-activated protein kinase 1) acts on SHC1 [Adhesome, DIP, HPRD, IntAct, PhosphoPoint; PMID 10996427, 23584453]
MAPK14 (Mitogen-activated protein kinase 14) acts on SHC1 [HPRD, PhosphoPoint, PhosphoSite, iPTMnet, phosphoELM; PMID 15688026, 16251354]
MPL (Thrombopoietin receptor) activates SHC1 [HPRD, Wang; PMID 10224114, 9122198]
PLSCR1 (Phospholipid scramblase 1) acts on SHC1 [Cui2007, HPRD, Li2012, NetPath, SPIKE, Wang; PMID 12009895, 12871937]
PTEN (Phosphatidylinositol 3,4,5-trisphosphate 3-phosphatase and dual-specificity protein phosphatase PTEN) inhibits SHC1 [Adhesome, DEPOD, Wang; PMID 10427092, 21206972]
PTPN2 (Tyrosine-protein phosphatase non-receptor type 2) inhibits SHC1 [Adhesome, DEPOD, HPRD, HPRD-phos, NCI-PID, SIGNOR, Wang; PMID 9488479, 15588985]
BCR (Breakpoint cluster region protein) acts on SHC1 [HPRD, Li2012, PhosphoPoint, Wang; PMID 9209414]
CD22 (B-cell receptor CD22) acts on SHC1 [HPRD, Li2012, NetPath, SPIKE, Wang; PMID 10748054]
CD3E (T-cell surface glycoprotein CD3 epsilon chain) activates SHC1 [HPRD, Wang; PMID 11855827]
CSF1R (Macrophage colony-stimulating factor 1 receptor) acts on SHC1 [HPRD, PhosphoPoint; PMID 7520523]
FGFR2 (Fibroblast growth factor receptor 2) activates SHC1 [Cui2007, InnateDB, Wang; PMID 18840094]
FLT1 (Vascular endothelial growth factor receptor 1) activates SHC1 [HPRD, Li2012, PhosphoPoint, Wang; PMID 10749680]
HBEGF (Proheparin-binding EGF-like growth factor) activates SHC1 [ACSN, Wang; PMID 17673906]
HRAS (GTPase HRas) activates SHC1 [SPIKE; PMID 17138645]
IGF1 (Insulin-like growth factor 1) activates SHC1 [REACH, Sparser, Wang; PMID 19008912]
IL2 (Interleukin-2) activates SHC1 [HPRD, Wang; PMID 10662798]
INS (Insulin) activates SHC1 [REACH, Wang; PMID 20111892]
JAK3 (Tyrosine-protein kinase JAK3) activates SHC1 [PhosphoSite, Wang, iPTMnet; PMID 24795043]
MAP4K1 (Mitogen-activated protein kinase kinase kinase kinase 1) acts on SHC1 [HPRD, PhosphoPoint; PMID 9346925]
MAPK3 (Mitogen-activated protein kinase 3) activates SHC1 [SPIKE, iPTMnet; PMID 15930121]
MAPK8 (Mitogen-activated protein kinase 8) activates SHC1 [Adhesome, Cui2007, HPRD, Wang, iPTMnet; PMID 15688026]
MAPKAPK2 (MAP kinase-activated protein kinase 2) acts on SHC1 [HPRD, PhosphoPoint, SPIKE; PMID 15094067]
MST1R (Macrophage-stimulating protein receptor) acts on SHC1 [HPRD, PhosphoPoint, Wang; PMID 8918464]
NGFR (Tumor necrosis factor receptor superfamily member 16) activates SHC1 [Cui2007, HPRD, Wang; PMID 7541035]
PRKCE (Protein kinase C epsilon type) activates SHC1 [SIGNOR, Wang; PMID 12052829]
PTPN6 (Tyrosine-protein phosphatase non-receptor type 6) activates SHC1 [Adhesome, Cui2007, HPRD, Li2012, Wang; PMID 8541543]
PTPRG (Receptor-type tyrosine-protein phosphatase gamma) inhibits SHC1 [SIGNOR; PMID 25624455]
RASA1 (Ras GTPase-activating protein 1) activates SHC1 [Adhesome, HPRD, Wang; PMID 8155326]
TEC (Tyrosine-protein kinase Tec) acts on SHC1 [Cui2007, HPRD, NetPath, PhosphoPoint, Wang; PMID 11825908]
TEK (Angiopoietin-1 receptor) activates SHC1 [HPRD, InnateDB, PhosphoPoint, SIGNOR, Wang; PMID 14665640]
Signalling regulators without a cited paper, each activates SHC1: AGT, ALOX15B, B2M, BDNF, BLNK, BTK, CAV1, CD3D, CD3G, CD4, CD79B, CD8A, CD8B, COL1A1, CTF1, DLG4, EPO, FCER1A, FCER1G, FN1, GH1, GNAI1, GNB1, HLA-A, HLA-DRA, HLA-DRB1, IL2RA, IL3, IL3RA, IL4, IL6, IL6R, ITGA1, KITLG, LAMA1, LAT, LIF, LRPPRC, MS4A2, NGF, NTF3, NTF4, PDGFB, RAPGEF5, RPS6KB1, S1PR1, SUMO1, TFF1, TFF2, TFF3, TGFB2, TGFB3, THPO, VEGFA, VEGFC, VEGFD, YWHAH [Wang]; AGTR2, GNGT1 [Cui2007, Wang]; MAPK10, MAPK9 [Cui2007, Wang, iPTMnet]
Signalling regulators without a cited paper, each inhibits SHC1: RHOA [Wang]
AR (Androgen receptor) regulates transcription of SHC1 [HTRIdb; PMID 20610535]
SIRT1 (NAD-dependent protein deacetylase sirtuin-1) induces transcription of SHC1 [TRRUST; PMID 21778425]
hsa-miR-203a-3p targets the mRNA of SHC1 [miRTarBase; PMID 32781430]
hsa-miR-204-5p targets the mRNA of SHC1 [miRecords; PMID 20369013]
hsa-miR-219 targets the mRNA of SHC1 [miRTarBase; PMID 31428222]
hsa-miR-27b targets the mRNA of SHC1 [miRTarBase; PMID 24177325]
hsa-miR-365 targets the mRNA of SHC1 [miRTarBase; PMID 24216611]
hsa-miR-5582-5p targets the mRNA of SHC1 [miRTarBase; PMID 27475256]
Phosphorylation at Ser28 by PRKCD [SIGNOR; PMID 16963224]
Phosphorylation at Ser29 by PRKCA [HPRD, KEA; PMID 12052829, 17924679, 18669648, 19651622]; PRKCD [PhosphoSite]
Phosphorylation at Ser54 by MAPK14 [PhosphoSite, phosphoELM]
Phosphorylation at Ser139 by PRKCA [HPRD, KEA, PhosphoSite, SIGNOR, phosphoELM; PMID 12052829, 17924679, 18669648, 19651622]; PRKCE [SIGNOR; PMID 12052829]; PRKCD [HPRD, PhosphoSite, RLIMS-P, SIGNOR, phosphoELM; PMID 16963224]; PRKCB [PhosphoSite]
Phosphorylation at Tyr194 by SRC [PhosphoSite]; EGFR [PhosphoSite]
Phosphorylation at Tyr195 by SRC [PhosphoSite]; EGFR [PhosphoSite]
Phosphorylation at Thr206 by PRKCB [PhosphoSite]
Phosphorylation at Ser213 by PRKCB [PhosphoSite]
Dephosphorylation at Tyr239 by PTPN2 [DEPOD; PMID 9488479]
Phosphorylation at Tyr239 by ZAP70 [HPRD, KEA, PhosphoSite; PMID 10482988, 16497976, 17016520, 17389395, 19901323, 20068231, 9388490, 9710204, 10891441, 11075717, 11687594, 15592455, 15688026, 9121430, 9685404, 9927207]; SYK [HPRD, KEA, PhosphoSite; PMID 10482988, 16497976, 17016520, 17389395, 19901323, 20068231, 9388490, 9710204, 10891441, 11075717, 11687594, 15592455, 9121430, 9685404, 9927207]; SRC [HPRD, KEA; PMID 10482988, 16497976, 17016520, 17389395, 19901323, 20068231, 9388490, 9710204, 10891441, 11075717, 11687594, 15592455, 9121430, 9685404, 9927207]; FLT3 [HPRD, KEA; PMID 10482988, 16497976, 17016520, 17389395, 19901323, 20068231, 9388490, 9710204, 10891441, 11075717, 11687594, 15592455, 9121430, 9685404, 9927207]; FLT4 [KEA; PMID 10482988, 10891441, 11075717, 11687594, 15592455, 9121430, 9388490, 9685404, 9710204, 9927207]; LCK [PhosphoSite]; EGFR [PhosphoSite]
Phosphorylation at Tyr240 by ZAP70 [HPRD, KEA, PhosphoSite; PMID 10482988, 16497976, 17389395, 19901323, 20068231, 9096689, 9388490, 9710204, 11075717, 15592455, 15688026, 9121430, 9685404, 9927207]; SYK [HPRD, KEA, PhosphoSite; PMID 10482988, 16497976, 17389395, 19901323, 20068231, 9096689, 9388490, 9710204, 11075717, 15592455, 9121430, 9685404, 9927207]; SRC [HPRD, KEA; PMID 10482988, 16497976, 17389395, 19901323, 20068231, 9096689, 9388490, 9710204, 11075717, 15592455, 9121430, 9685404, 9927207]; FLT3 [HPRD, KEA; PMID 10482988, 16497976, 17389395, 19901323, 20068231, 9096689, 9388490, 9710204, 11075717, 15592455, 9121430, 9685404, 9927207]; FLT4 [KEA; PMID 10482988, 11075717, 15592455, 9096689, 9121430, 9388490, 9685404, 9710204, 9927207]; LCK [PhosphoSite]; EGFR [PhosphoSite]
Phosphorylation at Tyr272 by SRC [PhosphoSite]; EGFR [PhosphoSite]
Phosphorylation at Tyr317 by ZAP70 [PhosphoSite]; SYK [PhosphoSite]; LCK [PhosphoSite]; EGFR [PhosphoSite]; NTRK1 [PhosphoSite]
Phosphorylation at Tyr318 by INSR [HPRD, KEA; PMID 10482988, 10764799, 10816433, 10896916, 10921922, 11075717, 12237775, 16497976, 17016520, 17389395, 18452278, 18578522, 18669648, 19651622, 19664994, 19901323, 20068231, 20230923, 9121430, 9446569, 9710204, 9741627, 8702728]; LCK [HPRD, KEA; PMID 10482988, 10764799, 10816433, 10896916, 10921922, 11075717, 12237775, 16497976, 17016520, 17389395, 18452278, 18578522, 18669648, 19651622, 19664994, 19901323, 20068231, 20230923, 9121430, 9446569, 9710204, 9741627]; FYN [HPRD, KEA; PMID 10482988, 10764799, 10816433, 10896916, 10921922, 11075717, 12237775, 16497976, 17016520, 17389395, 18452278, 18578522, 18669648, 19651622, 19664994, 19901323, 20068231, 20230923, 9121430, 9446569, 9710204, 9741627]; FLT3 [HPRD, KEA; PMID 10482988, 10764799, 10816433, 10896916, 10921922, 11075717, 12237775, 16497976, 17016520, 17389395, 18452278, 18578522, 18669648, 19651622, 19664994, 19901323, 20068231, 20230923, 9121430, 9446569, 9710204, 9741627]; TFG [KEA; PMID 10482988, 10764799, 10816433, 10896916, 10921922, 11075717, 12237775, 9121430, 9446569, 9710204, 9741627]
Dephosphorylation at Tyr349 by PTPN2 [HPRD, SIGNOR; PMID 15588985, 9488479]; PTPRG [SIGNOR; PMID 25624455]; PTPN12 [SIGNOR; PMID 8939605]
Phosphorylation at Tyr349 by SRC [BEL-Large-Corpus, HPRD, KEA, Li2012, PhosphoSite, REACH, SIGNOR, Sparser, phosphoELM; PMID 15688026, 16497976, 17016520, 17389395, 19901323, 20068231, 9685404, 10482988, 10891441, 11075717, 11687594, 14963047, 15592455, 9121430, 9388490, 9710204, 9927207, 15212693, 26551075, 8939605]; ZAP70 [HPRD, KEA, PhosphoSite, SIGNOR, phosphoELM; PMID 15688026, 16497976, 17016520, 17389395, 19901323, 20068231, 9685404, 10482988, 10891441, 11075717, 11687594, 15592455, 9121430, 9388490, 9710204, 9927207]; SYK [HPRD, KEA, Li2012, PhosphoNetworks, PhosphoSite, SIGNOR, phosphoELM; PMID 15688026, 16497976, 17016520, 17389395, 19901323, 20068231, 9685404, 10482988, 10891441, 11075717, 11687594, 15592455, 9121430, 9388490, 9710204, 9927207]; FLT3 [HPRD, KEA, PhosphoSite, SIGNOR, phosphoELM; PMID 10482988, 10891441, 11075717, 11687594, 15592455, 9121430, 9388490, 9685404, 9710204, 9927207, 16497976, 17016520, 17389395, 19901323, 20068231]; FLT4 [HPRD, KEA, Li2012, PhosphoSite, SIGNOR, phosphoELM; PMID 10482988, 10891441, 11075717, 11687594, 15592455, 9121430, 9388490, 9685404, 9710204, 9927207]; FYN [SIGNOR; PMID 9710204]; PTPRG [SIGNOR; PMID 25624455]; PTPN12 [SIGNOR; PMID 8939605]; PTPN2 [NCI-PID, SIGNOR; PMID 9488479]; EGFR [HPRD, Li2012, PhosphoSite, REACH, Sparser, phosphoELM; PMID 26551075]; LCK [HPRD, PhosphoNetworks, PhosphoSite, phosphoELM]
Dephosphorylation at Tyr350 by PTPRG [SIGNOR; PMID 25624455]; PTPN12 [SIGNOR; PMID 8939605]
Phosphorylation at Tyr350 by SRC [BEL-Large-Corpus, HPRD, KEA, PhosphoSite, REACH, SIGNOR, Sparser, phosphoELM; PMID 15688026, 16497976, 17389395, 19901323, 20068231, 9685404, 10482988, 11075717, 15592455, 9096689, 9121430, 9388490, 9710204, 9927207, 15212693, 26551075, 8939605]; ZAP70 [HPRD, KEA, PhosphoNetworks, PhosphoSite, SIGNOR, phosphoELM; PMID 15688026, 16497976, 17389395, 19901323, 20068231, 9685404, 10482988, 11075717, 15592455, 9096689, 9121430, 9388490, 9710204, 9927207]; SYK [HPRD, KEA, PhosphoSite, SIGNOR, phosphoELM; PMID 15688026, 16497976, 17389395, 19901323, 20068231, 9685404, 10482988, 11075717, 15592455, 9096689, 9121430, 9388490, 9710204, 9927207]; FLT3 [HPRD, KEA, PhosphoSite, SIGNOR, phosphoELM; PMID 10482988, 11075717, 15592455, 9096689, 9121430, 9388490, 9685404, 9710204, 9927207, 16497976, 17389395, 19901323, 20068231]; FLT4 [HPRD, KEA, PhosphoSite, SIGNOR, phosphoELM; PMID 10482988, 11075717, 15592455, 9096689, 9121430, 9388490, 9685404, 9710204, 9927207]; EGFR [BEL-Large-Corpus, HPRD, PhosphoSite, REACH, Sparser, phosphoELM; PMID 15951569, 26551075]; FYN [PhosphoNetworks, SIGNOR; PMID 9710204]; PTPRG [SIGNOR; PMID 25624455]; PTPN12 [SIGNOR; PMID 8939605]; LCK [HPRD, PhosphoSite, phosphoELM]
Phosphorylation at Thr386 by MAPK14 [PhosphoSite, phosphoELM]
Phosphorylation at Tyr410 by JAK3 [PhosphoSite]
Phosphorylation at Tyr427 by INSR [BEL-Large-Corpus, HPRD, KEA, Li2012, SIGNOR; PMID 10482988, 10764799, 10816433, 10896916, 10921922, 11075717, 12237775, 16497976, 17016520, 17389395, 18452278, 18578522, 18669648, 19651622, 19664994, 19901323, 20068231, 20230923, 9121430, 9446569, 9710204, 9741627, 12522270, 15592455, 8610109, 8702728, 9685404, 9927207, 15212693]; ZAP70 [HPRD, KEA, PhosphoNetworks, SIGNOR, phosphoELM; PMID 10482988, 10764799, 10816433, 10896916, 10921922, 11075717, 12237775, 16497976, 17016520, 17389395, 18452278, 18578522, 18669648, 19651622, 19664994, 19901323, 20068231, 20230923, 9121430, 9446569, 9710204, 9741627, 12522270, 15592455, 8610109, 8702728, 9685404, 9927207]; LCK [HPRD, KEA, PhosphoNetworks, SIGNOR; PMID 10482988, 10764799, 10816433, 10896916, 10921922, 11075717, 12237775, 16497976, 17016520, 17389395, 18452278, 18578522, 18669648, 19651622, 19664994, 19901323, 20068231, 20230923, 9121430, 9446569, 9710204, 9741627, 12522270, 15592455, 8610109, 8702728, 9685404, 9927207]; FYN [HPRD, KEA, PhosphoNetworks, SIGNOR; PMID 10482988, 10764799, 10816433, 10896916, 10921922, 11075717, 12237775, 16497976, 17016520, 17389395, 18452278, 18578522, 18669648, 19651622, 19664994, 19901323, 20068231, 20230923, 9121430, 9446569, 9710204, 9741627, 12522270, 15592455, 8610109, 8702728, 9685404, 9927207]; FLT3 [HPRD, KEA, SIGNOR; PMID 10482988, 10764799, 10816433, 10896916, 10921922, 11075717, 12237775, 12522270, 15592455, 8610109, 8702728, 9121430, 9446569, 9685404, 9710204, 9741627, 9927207, 16497976, 17016520, 17389395, 18452278, 18578522, 18669648, 19651622, 19664994, 19901323, 20068231, 20230923]; FLT4 [KEA, Li2012, SIGNOR, phosphoELM; PMID 10482988, 10764799, 10816433, 10896916, 10921922, 11075717, 12237775, 12522270, 15592455, 8610109, 8702728, 9121430, 9446569, 9685404, 9710204, 9741627, 9927207]; PDGFRB [KEA, Li2012; PMID 10482988, 10764799, 10816433, 10896916, 10921922, 11075717, 12237775, 12522270, 15592455, 8610109, 8702728, 9121430, 9446569, 9685404, 9710204, 9741627, 9927207]; PDGFRA [KEA; PMID 10482988, 10764799, 10816433, 10896916, 10921922, 11075717, 12237775, 12522270, 15592455, 8610109, 8702728, 9121430, 9446569, 9685404, 9710204, 9741627, 9927207]; TFG [KEA; PMID 10482988, 10764799, 10816433, 10896916, 10921922, 11075717, 12237775, 12522270, 15592455, 8610109, 8702728, 9121430, 9446569, 9685404, 9710204, 9741627, 9927207]; SYK [PhosphoNetworks, SIGNOR, phosphoELM; PMID 9710204]; PTK2 [SIGNOR; PMID 9566877]; SRC [KEA, Li2012, PhosphoSite; PMID 17570479]; MET [PhosphoSite]
Phosphorylation at Tyr428 by FLT4 [HPRD, PhosphoSite, phosphoELM]; ZAP70 [HPRD, PhosphoSite, phosphoELM]; SYK [HPRD, PhosphoSite, phosphoELM]; LCK [HPRD, PhosphoSite, phosphoELM]; FYN [HPRD, PhosphoSite, phosphoELM]; SRC [HPRD, PhosphoSite, phosphoELM]; INSR [HPRD, PhosphoSite, phosphoELM]; FLT3 [HPRD, PhosphoSite, phosphoELM]; EGFR [HPRD, PhosphoSite, phosphoELM]; MET [HPRD, PhosphoSite, phosphoELM]; NTRK1 [HPRD, PhosphoSite, phosphoELM]
Phosphorylation at Tyr448 by JAK3 [PhosphoSite]
Binding partners, no direction known: AP2A1 [Cui2007, HPRD, NetPath, SPIKE, Wang; PMID 11302736, 8617812, 12577067, 16189514]; AP2A2 [HPRD, SPIKE; PMID 8617812, 16713569]; ARHGAP32 [CA1, Cui2007, Wang; PMID 12446789]; ARHGEF7 [Adhesome, InnateDB; PMID 18385518]; BCL3 [HPRD, SPIKE; PMID 11707390, 16713569]; CALCOCO2 [HPRD, SPIKE; PMID 16189514, 17145710]; CALD1 [HPRD, SPIKE; PMID 10559276, 16189514]; CBL [Adhesome, CancerCellMap, HINT, HPRD, IntAct, NetPath, SPIKE, Wang; PMID 10025673, 10570290, 15677445, 19380743, 8621719, 8662998, 8950973, 9434624, 9461587, 9541596, 9234717, 19531499, 16713569]; CD79A [NetPath, Wang; PMID 8765045]; CDH5 [DOMINO, HPRD, SPIKE; PMID 11950700]; CEACAM1 [Adhesome, Cui2007, HPRD, NetPath, SPIKE, Wang; PMID 11694516, 15467833, 16189514]; CITED1 [Cui2007, Wang]; CRK [Adhesome, CA1, Cui2007, HPRD, Lit-BM-17, Wang; PMID 19380743, 8662907, 9344843, 9617486, 8035825, 9461587, 9837978, 23397142]; CRKL [Adhesome, HPRD, NetPath, SPIKE, Wang; PMID 9344843, 9461587]; CSF3R [HINT, HPRD, Lit-BM-17; PMID 14557262, 17001306, 9824671]; EPS8 [Cui2007, HPRD, NetPath, SPIKE, Wang; PMID 7791787, 16189514]; ESR1 [HPRD, SPIKE, Wang; PMID 11773443, 16713569]; FCGR3A [HPRD, SPIKE; PMID 9378963, 16189514]; GRAP2 [HPRD, SPIKE, Wang; PMID 9872323, 16189514]; GRB7 [Adhesome, HPRD; PMID 8940081]; GTF2F1 [Cui2007, Wang]; IQGAP1 [NetPath, SPIKE; PMID 12577067, 20075861]; ITGB4 [Adhesome, BioGRID, CancerCellMap, Cui2007, ELM, HPRD, LMPID, NetPath, SPIKE, Wang; PMID 11044453, 11733063, 9171350]; ITGB7 [Adhesome, Wang; PMID 12606711]; KIT [NetPath, Wang; PMID 11825908]; KRT18 [HPRD, NetPath, SPIKE; PMID 12577067, 17145710]; LCP2 [HPRD, SPIKE; PMID 9716598, 16189514]; MAP3K1 [NetPath, SPIKE, Wang; PMID 9733714]; PAK1 [Adhesome, HPRD; PMID 15688026]; PIAS2 [Cui2007, Wang]
Binding partners, no direction known: PIK3R2 [Cui2007, HPRD, NetPath, Wang; PMID 8662998, 19531499]; PLCG1 [Adhesome, HPRD, NetPath, SPIKE, Wang; PMID 10623845, 10652211, 8155326, 8662733]; PLCG2 [BioGRID, HPRD; PMID 10623845]; PTPN11 [Adhesome, HPRD, NetPath, SPIKE, Wang; PMID 10397152, 10650943, 12577067, 16189514]; RAPGEF1 [Adhesome, HPRD, NetPath, SPIKE, Wang; PMID 8621483, 9344843, 9110989]; SH2B2 [HPRD, NetPath, SPIKE, Wang; PMID 9233773]; SHCBP1 [HPRD, Lit-BM-17, SPIKE; PMID 10086341, 16189514]; SIRPA [Adhesome, Wang; PMID 15888547, 18633106]; SP1 [HPRD, SPIKE; PMID 7933095, 16713569]; STAT5A [HPRD, Lit-BM-17; PMID 10996427, 23397142]; VAV1 [Adhesome, HPRD, Wang; PMID 11094073, 15688026]; VAV2 [NetPath, Wang; PMID 12577067, 19531499]; VAV3 [Adhesome, HPRD, NetPath, Wang; PMID 11094073, 12577067]

Intercellular roles and location: intracellular, intracellular intercellular related
SIGNOR pathways: Acute Myeloid Leukemia; EGFR Signaling; IL6 Signaling; Noonan syndrome; Thyroid cancer
NetPath pathways: Advanced glycation end-products (AGE/RAGE); Alpha6 Beta4 Integrin; B cell receptor (BCR); Brain-derived neurotrophic factor (BDNF); Epidermal growth factor receptor (EGFR); Fibroblast growth factor-1 (FGF1); Gastrin; Ghrelin; Interleukin-2 (IL-2); Interleukin-3 (IL-3); Interleukin-4 (IL-4); Interleukin-5 (IL-5); Interleukin-6 (IL-6); Interleukin-7 (IL-7); Interleukin-9 (IL-9); Kit Receptor; Leptin; Oncostatin-M (OSM); Prolactin; T Cell Receptor (TCR); Thymic stromal lymphopoietin (TSLP); Thyroid-stimulating hormone (TSH); Transforming growth factor beta (TGF-beta) receptor
SignaLink pathways: Receptor tyrosine kinase; T-cell receptor